PFKFB4 (Homo sapiens): relations recorded in PhosphoSitePlus

PFKFB4 has its phosphorylation controlled by PIM2 [PMID 36109523].